Pathway figure: PCycDB: a comprehensive and accurate database for fast analysis of phosphorus cycling genes
Paper: PCycDB: a comprehensive and accurate database for fast analysis of phosphorus cycling genes. Jiaxiong Zeng, et al. Microbiome. 2022;10:101. PMC9252087, F2
Candidate Homo sapiens genes, from OCR of the figure and alias matching: PTS, PURB, PURA, ADK, AIR, RPIA, DCD, DUT

Caption: An outline of key phosphorus metabolic processes. a Two-component system, oxidative phosphorylation, transporters, and organic phosphoester hydrolysis. b Pyruvate metabolism, phosphonate and phosphinate metabolism, phosphotransferase system (PTS), pentose phosphate pathway, purine metabolism, and pyrimidine metabolism. X may be O, F, C, or S; R is any alkyl group. PEP, phosphoenolpyruvate; PGA, including 2-phosphoglycerate and 3-phosphoglycerate; PRPP, α-D-ribose-1-diphosphate-5P; GAR, 5′-phosphoribosylglycinamide; FGAR, 5′-phosphoribosyl-N-formylglycinamide; FGAM, 2-(formamido)-N1-(5′-phosphoribosyl) acetamidine; AIR, aminiimidazole ribotide; CAIR, 1-(5′-phospho-D-ribosyl)-5-amino-4-imidazolecarboxylate; N5-CAIR, 5-carboxyamino-1-(5-phospho-D-ribosyl)imidazole; SAICAR, 1-(5′-phospho-D-ribosyl)-5-amino-4-(N-succinocarboxamide)-imidazole; AICAR, 1-(5′-phosphoribosyl)-5-amino-4-imidazolecarboxamide; FAICAR, 1-(5′-phosphoribosyl)-5-formamido-4-imidazolecarboxamide
